Pathway figure: Synthetic Methods for the Preparation of Conformationally Restricted Analogues of Nicotine
Paper: Synthetic Methods for the Preparation of Conformationally Restricted Analogues of Nicotine. Biswajit Panda, et al. Molecules. 2021 Dec;26(24):7544. PMC8706964, S27

Caption: Synthesis of conformationally restricted nicotine analogue 28 developed in 2019 by Manetti and co-workers []. The catalytic species involved in the synthetic pathway are indicated in blue.
